phoxim
Culex pipiens, Comparative Toxicogenomics Database, MeSH C003135

Interactions in context:
- ALPHA-EST2 gene affects the susceptibility to phoxim (PMID 19496425)
- BE2 gene affects the susceptibility to phoxim (PMID 19496425)
